phosphoinositides and their downstream targets

Organism: Homo sapiens
Source: BioCarta (as imported by the Pathway Interaction Database) ptdinspathway

Outcomes:
- Golgi vesicle transport: positive regulators: EEA1 {active}
- membrane budding: positive regulators: ARF1 {active}
- cell survival: positive regulators: GSK3-beta (GSK3B)
- cell survival: positive regulators: PFK {active}
- cell survival: negative regulators: BAD
- cell survival: positive regulators: GSK3-alpha (GSK3A)
- cell proliferation: positive regulators: calcium
- cell proliferation: positive regulators: PKC-epsilon (PRKCE) {active}
- cell proliferation: positive regulators: PKC-zeta (PRKCZ) {active}
- cell migration: positive regulators: RAC1 {active}

Steps (the source gives no order; links and order are inferred where one step's product is used by another):

Reaction 1
Inputs: BTK
Outputs: BTK {active}
Catalyst: LYN {active}
Next: step 3

Reaction 2
Inputs: BTK
Outputs: BTK {active}
Catalyst: PIP3
Next: step 3

Reaction 3
Inputs: PLC-gamma (PLCG1)
Outputs: PLC-gamma (PLCG1) {active}
Catalyst: BTK {active}
Next: step 5

Reaction 4
Inputs: PLC-gamma (PLCG1)
Outputs: PLC-gamma (PLCG1) {active}
Catalyst: PIP3
Next: step 5

Reaction 5
Inputs: PIP2
Outputs: IP3 + DAG
Catalyst: PLC-gamma (PLCG1) {active}
Next: step 6

Reaction 6: Transport
Inputs: calcium
Outputs: calcium [cytoplasm]
Catalyst: IP3
Next: cell proliferation

Reaction 7
Inputs: PDK-1 (PDPK1)
Outputs: PDK-1 (PDPK1) {active}
Catalyst: PIP2
Next: step 14, step 9, step 15

Reaction 8
Inputs: PDK-1 (PDPK1)
Outputs: PDK-1 (PDPK1) {active}
Catalyst: PIP3
Next: step 14, step 9, step 15

Reaction 9
Inputs: AKT (AKT1)
Outputs: AKT (AKT1) {active}
Catalyst: PDK-1 (PDPK1) {active}
Next: step 10, step 11, step 12, step 13, cell survival

Reaction 10
Inputs: GSK3-alpha (GSK3A) {active}
Outputs: GSK3-alpha (GSK3A)
Catalyst: AKT (AKT1) {active}
Next: cell survival

Reaction 11
Inputs: PFK
Outputs: PFK {active}
Catalyst: AKT (AKT1) {active}
Where:
  PFK = any of phosphofructokinase polypeptide X (5215), phosphofructokinase platelet (PFKP), fructose 6-phosphokinase (PFKL), phosphofructokinase muscle (PFKM)
  PFK {active} = any of phosphofructokinase polypeptide X (5215), phosphofructokinase platelet (PFKP), fructose 6-phosphokinase (PFKL), phosphofructokinase muscle (PFKM)
Next: cell survival

Reaction 12
Inputs: GSK3-beta (GSK3B) {active}
Outputs: GSK3-beta (GSK3B)
Catalyst: AKT (AKT1) {active}
Next: cell survival

Reaction 13
Inputs: BAD {active}
Outputs: BAD
Catalyst: AKT (AKT1) {active}
Next: cell survival

Reaction 14
Inputs: PKC-epsilon (PRKCE)
Outputs: PKC-epsilon (PRKCE) {active}
Catalyst: PDK-1 (PDPK1) {active}
Next: cell proliferation

Reaction 15
Inputs: p70S6K (RPS6KB1)
Outputs: p70S6K (RPS6KB1) {active}
Catalyst: PDK-1 (PDPK1) {active}

Reaction 16
Inputs: VAV2
Outputs: VAV2 {active}
Catalyst: PIP3
Next: step 17

Reaction 17
Inputs: RAC1
Outputs: RAC1 {active}
Catalyst: VAV2 {active}
Next: cell migration

Reaction 18
Inputs: GRASP (TAMALIN)
Outputs: GRASP (TAMALIN) {active}
Catalyst: PIP3
Next: step 19

Reaction 19
Inputs: ARF1
Outputs: ARF1 {active}
Catalyst: GRASP (TAMALIN) {active}
Next: membrane budding

Reaction 20
Inputs: EEA1
Outputs: EEA1 {active}
Catalyst: PIP
Next: Golgi vesicle transport

Reaction 21
Inputs: PKC-zeta (PRKCZ)
Outputs: PKC-zeta (PRKCZ) {active}
Catalyst: PIP3
Next: cell proliferation

Reaction 22
Inputs: PKC-epsilon (PRKCE)
Outputs: PKC-epsilon (PRKCE) {active}
Catalyst: PIP3
Next: cell proliferation

Reaction 23
Inputs: EEA1
Outputs: EEA1 {active}
Catalyst: RAB5 (RAB5A) {active}
Next: Golgi vesicle transport

Reaction 24
Inputs: PKC-zeta (PRKCZ)
Outputs: PKC-zeta (PRKCZ) {active}
Catalyst: PIP2
Next: cell proliferation

Reaction 25
Inputs: PKC-epsilon (PRKCE)
Outputs: PKC-epsilon (PRKCE) {active}
Catalyst: PIP2
Next: cell proliferation

Reaction 26
Inputs: TF2H (GTF3A)
Outputs: TF2H (GTF3A) {active}
Catalyst: PIP

Genes (22): 5215, AKT1, ARF1, BAD, BTK, EEA1, GSK3A, GSK3B, GTF3A, LYN, PDPK1, PFKL, PFKM, PFKP, PLCG1, PRKCE, PRKCZ, RAB5A, RAC1, RPS6KB1, TAMALIN, VAV2